Compound: 2,3,4-Trichlorobiphenyl
KEGG compound C14357
Also called: PCB 21

Properties
* Formula: C12H7Cl3
* Exact mass: 255.9613
* Mol weight: 257.543

Cross-references
* CAS: 55702-46-0
* PubChem: 17395357
* ChEBI: 34222
* NIKKAJI: J150.405C
